Complex: APC-IQGAP1-Cdc42 complex
Species: Homo sapiens
Database: CORUM
Description: When EGFP-APC-M1 (aa221-968) was immunoprecipitated from the cells expressing EGFP-APC-M1 and constitutively active Cdc42 (Cdc42V12), both Cdc42V12 and IQGAP1 were coimmunoprecipitated. The authors showed that activated Rac1 and Cdc42 formed a tripartite complex with IQGAP1 and APC.
Functions: cytoskeleton; cytoskeleton organization; cell migration
Cell line: Vero cells
Purification: anti bait coimmunoprecipitation
Reference: PMID 15572129

Subunits (3):
- APC (APC regulator of Wnt signaling pathway): Adenomatous polyposis coli protein
- CDC42 (cell division cycle 42): Cell division control protein 42 homolog
- IQGAP1 (IQ motif containing GTPase activating protein 1): Ras GTPase-activating-like protein IQGAP1
